CTSL (cathepsin L)
Homo sapiens, OmniPath curated transcription factor targets

Targets, with the resources that list them (1):
- NFKB1 (nuclear factor kappa B subunit 1): KEGG
